Methacholine chloride (JAN/USP/INN)
KEGG drug D04970
Also called: Provocholine (TN)

Properties:
* Formula: C8H18NO2. Cl
* Exact mass: 195.1026
* Mol weight: 195.69

Efficacy:
* Bronchoconstrictor, Diagnostic, Muscarinic acetylcholine receptor agonist

Pathways of the targets:
* Calcium signaling pathway (hsa04020)
* Neuroactive ligand-receptor interaction (hsa04080)
* Cholinergic synapse (hsa04725)
* Salivary secretion (hsa04970)
* Gastric acid secretion (hsa04971)
* Pancreatic secretion (hsa04972)

Interactions:
* Drug interaction

Class:
* Neuropsychiatric agent
* DG01490  Muscarinic cholinergic receptor agonist

Classification:
* Anatomical Therapeutic Chemical (ATC) classification > V VARIOUS > V04 DIAGNOSTIC AGENTS > V04C OTHER DIAGNOSTIC AGENTS > V04CX Other diagnostic agents > V04CX03 Methacholine
* Therapeutic category of drugs in Japan > 7  Agents not mainly for therapeutic purpose > 72  Intracorporeal diagnostic agents > 729  Miscellaneous > 7290  Miscellaneous
* Drug groups > Neuropsychiatric agent > DG01490  Muscarinic cholinergic receptor agonist > DG01290  Methacholine
* Target-based classification of drugs > G Protein-coupled receptors > Rhodopsin family > Acetylcholine (muscarinic) > CHRM
* New drug approvals in Japan [br08318.html] > Drugs with new active ingredients

Comment:
* Diagnosis of bronchial airway hyperreactivity
* Therapeutic category: 7290
* ATC code: V04CX03
* Chemical structure group: DG01290
* Product (DG01290): D04970<JP/US>

Cross-references:
* CAS: 62-51-1
* PubChem: 47206703
* LigandBox: D04970
* NIKKAJI: J98.376D
